EC 2.1.2.1, glycine hydroxymethyltransferase (SABIO-RK enzyme)
Other names: serine aldolase; threonine aldolase; serine hydroxymethylase; 5,10-methylenetetrahydrofolate:glycine hydroxymethyltransferase; serine hydroxymethyltransferase; allothreonine aldolase; L-serine hydroxymethyltransferase; L-threonine aldolase; serine hydroxymethyltransferase; serine transhydroxymethylase
Class: Transferases > Transferring one-carbon groups > Hydroxymethyl-, formyl- and related transferases

Reactions measured:
- H2O + Glycine + 5,10-Methylenetetrahydrofolate <-> L-Serine + 5,6,7,8-Tetrahydrofolate
- Glycine + 4-Trimethylammoniobutanal <-> 3-Hydroxy-N6,N6,N6-trimethyl-L-lysine
- L-allo-Threonine <-> Glycine + Acetaldehyde
- Pyridoxal phosphate + apo-SHMT1 <-> holo-SHMT1
- Pyridoxal phosphate + apo-SHMT2 <-> holo-SHMT2
- L-Serine + Tetrahydropteroyl di-L-glutamate <-> H2O + Glycine + 5,10-Methylenetetrahydropteroyl di-L-glutamate
- L-Serine + Tetrahydropteroyl tri-L-glutamate <-> H2O + Glycine + 5,10-Methylenetetrahydropteroyl tri-L-glutamate
- L-Serine + Tetrahydropteroyl tetra-L-glutamate <-> H2O + Glycine + 5,10-Methylenetetrahydropteroyl tetra-L-glutamate
- L-Serine + Tetrahydropteroyl hexa-L-glutamate <-> H2O + Glycine + 5,10-Methylenetetrahydropteroyl hexa-L-glutamate
- L-Serine + Tetrahydropteroyl penta-L-glutamate <-> H2O + Glycine + 5,10-Methylenetetrahydropteroyl penta-L-glutamate
- L-Serine + Tetrahydropteroyl hepta-L-glutamate <-> H2O + Glycine + 5,10-Methylenetetrahydropteroyl hepta-L-glutamate
- L-Serine + Tetrahydropteroyl octa-L-glutamate <-> H2O + Glycine + 5,10-Methylenetetrahydropteroyl octa-L-glutamate
- Pyridoxal phosphate + apo-SHMT <-> holo-SHMT
- Glycine + holo-SHMT <-> Enzyme-ligand complex
- L-Serine + holo-SHMT <-> Enzyme-ligand complex
- 5,6,7,8-Tetrahydrofolate + D-Serine <-> H2O + Glycine + 5,10-Methylenetetrahydrofolate
- D-Serine + holo-SHMT <-> Enzyme-ligand complex
- holo-SHMT + Thiosemicarbazide <-> Enzyme-inhibitor complex
- DL-beta-Phenylserine <-> Glycine + Benzaldehyde
- L-Threonine <-> Glycine + Acetaldehyde
- PvSHMT <-> Pyridoxal phosphate + apo-PvSHMT
- L-Serine + PvSHMT <-> Enzyme-ligand complex
- D-Serine + PvSHMT <-> Enzyme-ligand complex
- L-Alanine + PvSHMT <-> Enzyme-ligand complex
- 5-Formyltetrahydrofolate + holo-SHMT <-> Enzyme-ligand complex
- 5-Formyltetrahydrofolate + holo-SHMT-Glycine <-> Enzyme-Glycine-5-Formyltetrahydrofolate complex
- 5-Methyltetrahydrofolate + holo-SHMT <-> Enzyme-ligand complex
- 5-Methyltetrahydrofolate + holo-SHMT-Glycine <-> Enzyme-Glycine-5-Methyltetrahydrofolate complex
- Glycine + holo-SHMT-Tetrahydrofolate <-> Enzyme-Tetrahydrofolate-Glycine complex
- L-threo-3-Phenylserine <-> Glycine + Benzaldehyde
- Glycine + 5-Formyltetrahydrofolate + SHMT <-> Enzyme-Glycine-5-Formyltetrahydrofolate complex
- 5-Formyltetrahydrofolate + SHMT <-> Enzyme-ligand complex
- Glycine + SHMT <-> Enzyme-ligand complex